# disulfoglucosamine-6-sulfatase
EC 3.1.6.11
Class: Hydrolases > Acting on ester bonds > Sulfuric-ester hydrolases
Systematic name: 2-N,6-O-disulfo-D-glucosamine 6-sulfohydrolase
Also called: N-sulfoglucosamine-6-sulfatase; 6,N-disulfoglucosamine 6-O-sulfohydrolase; N,6-O-disulfo-D-glucosamine 6-sulfohydrolase

Reaction:
* 2-N,6-O-disulfo-D-glucosamine + H2O = 2-N-sulfo-D-glucosamine + sulfate

Reactions in KEGG:
* N,6-O-Disulfo-D-glucosamine + H2O <=> N-Sulfo-D-glucosamine + Sulfate (R03216)

Substrates:
* 2-N,6-O-disulfo-D-glucosamine; H2O

Products:
* 2-N-sulfo-D-glucosamine; sulfate

Comment:
* May be identical with EC 3.1.6.14 N-acetylglucosamine-6-sulfatase.

History:
* EC 3.1.6.11 created 1972, modified 1989

References:
* Dietrich CP. Enzymic degradation of heparin. A sulphamidase and a sulphoesterase from Flavobacterium heparinum. Biochem J 111:91-5 (1969) PMID:5775690
